SynGO synapse annotation of Senp1
GO-CAM causal activity model. Organism: Rattus norvegicus.
Rationale: "SENP1 is the active catalytic domain of the SUMO-specific isopeptidase, we expressed mCherry fluorescent protein tagged SUMO specific isopeptidase SENP1 to facilitate deSUMOylation. SENP1-mCherry was cotransfected with GFP or CRMP2-GFP to hippocampal neurons, then the morphology of dendritic spines and mEPSCs of transfected neurons were examined. As shown in Fig. 5A-D, neurons cotransfected with GFP and SENP1 showed an increase not only in the number of total spines but also in the number of mushroom-shape spines when compared with neurons transfected with GFP only. Moreover, neurons co-transfected with CRMP2 and SENP1 also resulted in an increase in the number of total spines and mushroom-shape spines when compared with neurons transfected with CRMP2 only. Furthermore, the number of total spines in neurons co-expressing CRMP2 and SENP1 was more than that in neurons co-expressing GFP and SENP1, especially in the number of mature dendritic spines. Electrophysiological analysis showed that neurons co-transfected with SENP1 increased both the amplitude and frequency of mEPSCs. Moreover, neurons co-transfected with CRMP2 and SENP1 showed higher amplitude and frequency than neurons co-transfected with GFP and SENP1 (Fig. 5E-G).". Experimental description: M&M: "All the experiments were conducted with 1-day old pups of Sprague-Dawley (SD) rats" "The cDNA fragments encoding CRMP2 and SENP1, were amplified by PCR using the obtained clone of rat CRMP2 (NM_001105717.2) and SENP1 (XM_017595316.1) as templates." The overexpressed SENP1 (XM_017595316) is rat species.

Annotated activities:
1. activity of Senp1 [cell-based assay, confocal microscopy, electrophysiology assay, over expression analysis: PMID 29425794]
   part of: regulation of postsynapse assembly (occurs in glutamatergic synapse (part of hippocampal formation)) [PMID 29425794]

Gene products: Senp1